2-Amino-5-phosphonovalerate
Drosophila melanogaster, Comparative Toxicogenomics Database, MeSH D015763

Effects on cell and tissue processes:
- 2-Amino-5-phosphonovalerate affects NMDA glutamate receptor activity, in Muscle Fibers, Skeletal (PMID 22841708)
